putative ATP-dependent endonuclease of the OLD family
KEGG ortholog K07459
Symbol: ybjD

[Functional classification]
* KEGG Orthology (KO) > Not Included in Pathway or Brite > Unclassified: genetic information processing > Replication and repair

[Genes in model organisms]
* Escherichia coli K-12 MG1655: ybjD

[Cross-references]
* COG: COG3593
